Reaction: TAP-GLN (MNXM683403) + H2O (WATER) = TAP-GLU (MNXM683404) + NH4(+) (MNXM729302)
Not balanced or not checked.
Compounds:
- TAP-GLN (MNXM683403; seedM:cpd29585)
- H2O (WATER; mnx:WATER), H2O, charge 0, SMILES [H]O[H]
- TAP-GLU (MNXM683404; seedM:cpd29586)
- NH4(+) (MNXM729302; chebi:28938), H4N, charge 1, SMILES [H][N+]([H])([H])[H]

The same reaction in each source database:
- ModelSEED: H2O + TAP-GLN = NH3 + TAP-GLU

Names: CHEBTAPD-RXN.c
EC numbers: 3.5.1.-
Source identifiers: ModelSEED rxn27755
MetaNetX MNXR178123
